Possible Homo sapiens genes, matched automatically to the figure's text: SUZ12, WNT11, WNT5A
Possible Mus musculus genes, matched automatically to the figure's text: Suz12, Wnt11, sc, Wnt5a

Caption: Regulatory loop among Kaiso, Wnt11/5a and Suz12. (a) The genes Wnt11 and Wnt5a upregulate Suz12 expression (suppressor of zeste 12) acting in the nucleus as transcriptional factors. Kaiso and TCF/LEF cooperate to repress the transcription of Wnt11 and Suz12 activate the transcription of Kaiso. This regulatory loop proposed could be reinforced by other nonclassical-Pc-functions as, for example: (i) EZH2 physically interacts directly with β-catenin, functionally improves the Wnt target gene expression and phenotypically leads to the overexpression of c-Myc and cyclin D1 [, ], (ii) BMI1 might also act as an activator of WNT pathway by repressing Dickkopf (DKK), and its negative regulation results in upregulation of c-Myc that participate in a positive feedback loop, activating the transcription of BMI1 [], and (iii) the overexpression of WNT/β-catenin signaling can also lead to increase Wnt11 expression [–]. (b) Expression analysis of Kaiso in Suz12 knockdown cells. K562 cells were transfected with siRNA-Suz12 (25nM). Twenty-four hours later, RNA was isolated and subjected to Real Time RT-PCR to quantify expression of Kaiso after normalization to β-actin and compared to the scrambled knockdown cells. Data were expressed as mean ± standard deviation (SD). Columns, mean (n = 3); error bars, SD; ∗p < 0.001.
Paper: Cancer as an Embryological Phenomenon and Its Developmental Pathways: A Hypothesis regarding the Contribution of the Noncanonical Wnt Pathway. Jaime Cofre, et al. ScientificWorldJournal. 2019;2019:4714781. PMC6421044, F3
Pathway figure: Regulatory loop among Kaiso, Wnt11/5a and Suz12
